TBC1D17 (TBC1 domain family, member 17)
Signalling relations curated in SPIKE. Organism: Homo sapiens.

Interacts with: GPS1 (IP) [PMID 16169070]; ASCC2 (IP) [PMID 16169070]; GTF3C1 (IP) [PMID 16169070]; SLC1A5 (IP) [PMID 16169070]; NIPSNAP1 (IP) [PMID 16169070]; HGS (IP) [PMID 16713569]; CDKN2D (IP) [PMID 16189514]; FBL (IP) [PMID 16169070]; CCT5 (IP) [PMID 16169070]; CALCOCO1 (IP) [PMID 16169070, 16713569]; TAX1BP1 (IP) [PMID 16169070]; DHX29 (IP) [PMID 16169070]; RAB1A (IP) [PMID 16169070]; OPTN (IP) [PMID 16189514]